The T4 Immunity (T4 Imm) Family (TC 1.E.9)
==========================================

Transporter Classification Database family. Class 1: Channels/Pores; subclass 1.E: Holins.

The Imm protein of the Escherichia coli phage T4 effects exclusion of phage superinfecting cells already infected with T4. The 83 residue protein possesses two putative TMSs (residues 3-32 and 37-65). The C-terminus is probably in the cytoplasm (Lu et al., 1993). It has been reported to resemble holins (Young and Bläsi, 1995). This inner membrane protein functions to block DNA entry into the bacterial cytoplasm (Labrie et al., 2010). Homologues are encoded in many phage and bacterial genomes.

The immunity (imm) gene was placed under the control of the lac regulatory elements in a pUC plasmid. Expression of the imm gene caused exclusion of T4. The fraction of phage which was excluded upon infection of cells possessing the plasmid-encoded Imm protein ejected only about one-half of their DNA. Therefore, the Imm protein inhibited, directly or indirectly, DNA ejection (Lu and Henning 1989).

The two long lipophilic TMSs are interrupted by a hydrophilic stretch including two positively charged residues. Fusions of Imm to alkaline phosphatase or beta-galactosidase showed that the C terminus is at the cytosolic side of the membrane. There was almost no structural specificity to this part of the protein; even removal of the two positively charged residues did not completely abolish function. It was proposed that Imm is localized to the membrane with the help of a receptor, and that, therefore, it does not follow the positive inside rule. Imm may act indirectly, possibly by altering the conformation of a component of a phage DNA injection site (Lu et al. 1993).